SynGO synapse annotation of Gsg1l
GO-CAM causal activity model. Organism: Mus musculus.
Rationale: GSG1L negatively regulates AMPAR abundance at synapses in hippocampal CA1 pyramidal neurons Fig. 1: "Overexpression of GSG1L in CA1 pyramidal neurons strongly reduced AMPA EPSCs." Cultured organotypic hippocampal slices were biolistically transfected with gold particles coated with plasmids expressing GSG1L fused or GSG1L-IRES-GFP. Simultaneous dual whole-cell voltage clamp recordings were made from a transfected CA1 pyramidal cell and a neighboring control cell to measure AMPA and NMDA excitatory postsynaptic currents (EPSCs). The amplitudes of AMPA EPSCs were reduced by ~80% in CA1 pyramidal cells transfected with GSG1L-GFP or GSG1L-IRES-GFP compared to neighboring control cells. NMDA EPSC amplitudes, PPR, and spine density were unaffected (Supplementary Fig. 2-3, Fig.1D). Neurons overexposing GSG1L also showed a strong reduction of m/sEPSC frequency and m/sEPSC amplitudes (Fig. 1E-F). Together these data show that "overexpression of GSG1L induced a loss of functional AMPARs at the majority of synapses (that is, strong decrease of m/sEPSC frequency) and a reduced amount of functional AMPARs at the remaining synapses (that is, significant decrease of m/sEPSC amplitude)" Fig. 2: "Overexpression of GSG1L impaired AMPAR trafficking to synaptic and extrasynaptic membranes." Molecular replacement assays in AMPAR triple conditional KO mice (Gria1-3f/f). Expression of Cre leads to a complete loss of AMPA EPSCs in neurons from Gria1-3f/f, which is rescued by expression of Cre with GluA1 (~75% rescue of AMPAR transmission, Supplementary Fig. 4A). Expression of GluA1 covalently linked to GSG1L (GluA1/GSG1L) with Cre only rescued ~20% of AMPA EPSCs suggesting GSG1L association with GluA1 "prevents the receptor trafficking to synapses" (Supplementary Fig. 4B and Fig. 2A). Overexpression of GSG1L decreased AMPAR-mediated, somatic outside-out patch currents by ~80% (Fig. 2C, measures AMPARs at somatic extrasynaptic membranes). Current-voltage (I/V) relationship analysis showed GluA2 content of somatic surface AMPARs was not affected (Fig. 2D). Immunolabeling of surface AMPARs in primary hippocampal neurons showed overexpression of GSG1L reduced surface GluA1 and GluA2 subunits (Fig. 2E and Supplementary Fig. 5), Fig. 5: "AMPA EPSCs and LTP were increased in CA1 pyramidal neurons in GSG1L KO rats" In cultured hippocampal neurons from GSG1L KO rats, immunolabelling of surface GluA1 and GluA2 AMPARs (sGluA1, sGluA2) was enhanced (Supplementary Fig. 7A-B). In CA1 pyramidal neurons from KO rats, the AMPA/NMDA EPSCs ratios and AMPAR-mediated mEPSC frequency were increased compared to control cells (Fig. 5A, C). There was no difference in mEPSC amplitude or PPR (Fig. 5B-C). Expression of GSG1L in CA1 pyramidal neurons in KO organotypic slice cultures strongly reduced AMPA EPSCs (Fig. 5d). In GSG1L KO neurons, endocytosis of sGluA1 was reduced (Fig. 5E) with no measurable effect on the recycling of internalized GluA1 (Supplementary Fig. 7C). Overexpressing GSG1L in cultured neurons enhanced the endocytosis of sGluA1 (Supplementary Fig. 7D). Authors mention "the strong reduction of sGluA1 led to little internalized GluA1 in GSG1L-overexpressing neurons, which prevented us from performing recycling assay in neurons overexpressing GSG1L." Fig. 4: Characterization and validation of Gsg1l knockout (KO) rats.. Experimental description: From Methods: Production of Gsg1l mutant rats. Sleeping Beauty b-Geo trap transposons60 were used to select mutant rat spermatogonial libraries in vitro42. Spermatogonial lines used to select mutant spermatogonial libraries were derived from Sprague Dawley rats (Hsd: Sprague Dawley, Envigo, Inc.)...Rats of both sexes at the age of p13-p19 were used for acute slice electrophysiology, rats of both sexes at the age of p1 were used for dissociated hippocampal cultures, rats of both sexes at the age of p6-p8 were used for organotypic hippocampal slice cultures. Male rats at the age of 3-5 months were used in behavioural assays. Plasmids. Mouse pCMV6-GSG1L-GFP fusion protein plasmid was purchased from ORIGENE (MG214180). pCAG-GSG1L-IRES-GFP plasmid was generated by inserting GSG1L-coding sequence to pCAGGS-IRES-GFP vector. C-terminal Myc-tagged GSG1L construct was generated by PCR amplifying GSG1L complementary DNA (cDNA) from GSG1L-GFP before ligating the amplicon in pcDNA3.0 (Invitrogen)... 22/2/2018 Pim - Mouse species was selected based on the data in Fig.5e (mouse neurons).

Annotated activities:
1. activity of Gsg1l [cell-based assay, confocal microscopy, electrophysiology assay, immunodetection assay, knockout, over expression analysis, patch-clamp recording: PMID 26932439]
   part of: regulation of postsynaptic neurotransmitter receptor internalization (occurs in Schaffer collateral - CA1 synapse) [PMID 26932439]

2. activity of Gsg1l [cell-based assay, confocal microscopy, electrophysiology assay, immunodetection assay, knockout, over expression analysis, patch-clamp recording: PMID 26932439]
   part of: regulation of postsynaptic neurotransmitter receptor internalization (occurs in glutamatergic synapse (part of hippocampal formation)) [PMID 26932439]

Gene products: Gsg1l